Biomass and maintenance functions in Plasmodium vivax Sal-1
Subsystem of iAM_Pv461, a genome-scale metabolic model of Plasmodium vivax Sal-1. It holds 2 reactions and 1 gene.
The model file names no subsystems; reactions are grouped by the subsystem or pathway that their identifiers have in BiGG, VMH, KEGG or MetaCyc, so a group may be only a fragment of its pathway.

1. Biomass (BIOMASS__4)
   0.0001 Pentaglutamyl folate (THF) [cytosol] + 0.209 L-Alanine [cytosol] + 0.194 L-Arginine [cytosol] + 0.287 L-Asparagine [cytosol] + 0.217 L-Aspartate [cytosol] + 32.369 ATP [cytosol] + 0.01 Cardiolipin(plasmodium) [mitochondria] + 0.0001 CoA [cytosol] + 0.071 CTP [cytosol] + 0.073 L-Cysteine [cytosol] + 0.015 DATP [cytosol] + 0.011 DCTP [cytosol] + 0.011 DGTP [cytosol] + 0.015 DTTP [cytosol] + 0.0001 FAD [cytosol] + 0.0001 GDP-L-fucose [cytosol] + 0.0001 GDP-D-mannose [cytosol] + 0.13 L-Glutamine [cytosol] + 0.306 L-Glutamate [cytosol] + 0.262 Glycine [cytosol] + 0.0001 Reduced glutathione [cytosol] + 0.085 GTP [cytosol] + 32.369 H2O [cytosol] + 0.108 L-Histidine [cytosol] + 0.222 L-Isoleucine [cytosol] + 0.326 L-Leucine [cytosol] + 0.0001 Lipoate (protein bound) [mitochondria] + 0.358 L-Lysine [cytosol] + 0.133 Mannosyl,phosphoethanolaminyl,trimannosyl-glucosaminyl-acylphosphatidyl inositol(plasmodium,C18:0,C18:1,C16:0) [endoplasmic reticulum] + 0.08 L-Methionine [cytosol] + 0.0001 NAD+ [cytosol] + 0.0001 NADP+ [cytosol] + 0.000572 Phosphatidyl inositol(plasmodium,C16:0,C16:0) [cytosol] + 0.000572 Phosphatidyl inositol(plasmodium,C16:0,C18:0) [cytosol] + 0.000572 Phosphatidyl inositol(plasmodium,C16:0,C18:1) [cytosol] + 0.000772 Phosphatidyl inositol(plasmodium,C18:0,C18:0) [cytosol] + 0.000772 Phosphatidyl inositol(plasmodium,C18:0,C18:1) [cytosol] + 0.001741 Phosphatidyl inositol(plasmodium,C18:1,C18:1) [cytosol] + 0.010863 Phosphatidyl choline(plasmodium,C16:0,C16:0) [cytosol] + 0.010863 Phosphatidyl choline(plasmodium,C16:0,C18:0) [cytosol] + 0.010863 Phosphatidyl choline(plasmodium,C16:0,C18:1) [cytosol] + 0.010863 Phosphatidyl choline(plasmodium,C16:0,C18:2) [cytosol] + 0.010863 Phosphatidyl choline(plasmodium,C16:0,C20:4) [cytosol] + 0.017954 Phosphatidyl choline(plasmodium,C18:1,C18:1) [cytosol] + 0.017954 Phosphatidyl choline(plasmodium,C18:1,C18:2) [cytosol] + 0.015775 Phosphatidyl choline(plasmodium,C18:2,C18:2) [cytosol] + 0.006724 Phosphatidyl ethanolamine(plasmodium,C16:0,C16:0) [cytosol] + 0.006724 Phosphatidyl ethanolamine(plasmodium,C16:0,C18:1) [cytosol] + 0.006724 Phosphatidyl ethanolamine(plasmodium,C16:0,C18:2) [cytosol] + 0.007206 Phosphatidyl ethanolamine(plasmodium,C18:1,C18:1) [cytosol] + 0.007206 Phosphatidyl ethanolamine(plasmodium,C18:1,C18:2) [cytosol] + 0.008869 Phosphatidyl ethanolamine(plasmodium,C18:2,C18:2) [cytosol] + 0.006549 Phosphatidyl ethanolamine(plasmodium,C20:4,C20:4) [cytosol] + 0.169 L-Phenylalanine [cytosol] + 0.0001 Protoheme [cytosol] + 0.143 L-Proline [cytosol] + 0.001543 Phosphatidyl serine(plasmodium,C18:0,C18:1) [cytosol] + 0.001543 Phosphatidyl serine(plasmodium,C18:0,C20:4) [cytosol] + 0.001231 Phosphatidyl serine(plasmodium,C18:1,C18:1) [cytosol] + 0.001231 Phosphatidyl serine(plasmodium,C18:1,C20:4) [cytosol] + 0.001451 Phosphatidyl serine(plasmodium,C20:4,C20:4) [cytosol] + 0.044 Putrescine [cytosol] + 0.0001 Pyridoxal 5'-phosphate [cytosol] + 0.0001 Ubiquinol-8 [mitochondria] + 0.32 L-Serine [cytosol] + 0.00463 N-(hexadecanoyl)-sphing-4-enine-1-phosphocholine [golgi apparatus] + 0.0032 N-(octadecanoyl)-sphing-4-enine-1-phosphocholine [golgi apparatus] + 0.003171 N-(tetracosanoyl)-sphing-4-enine-1-phosphocholine [golgi apparatus] + 0.027 Spermidine [cytosol] + 4e-05 1-hexadecanoyl-2,3-dioctadecanoyl-sn-glycerol [cytosol] + 1.4e-05 1,2-dioctadecanoyl-3-(9Z-octadecenoyl)-sn-glycerol [cytosol] + 1.4e-05 Triacylglycerol(18:0/18:1(9Z)/16:0) or 1-palmitoyl-2-stearoyl-3-oleoyl-glycerol [cytosol] + 3.2e-05 1-(9Z-octadecenoyl)-2,3-di-(9Z,12Z-octadecadienoyl)-sn-glycerol [cytosol] + 0.0001 Thiamine diphosphate [cytosol] + 0.171 L-Threonine [cytosol] + 0.025 L-Tryptophan [cytosol] + 0.159 L-Tyrosine [cytosol] + 0.072 UTP [cytosol] + 0.208 L-Valine [cytosol] => 32.369 ADP [cytosol] + 32.369 H+ [cytosol] + 32.369 Phosphate [cytosol]

2. Nucleoside-triphosphatase (ATP) (NTP1), EC 3.6.1.5, 3.6.3.34, 3.6.3.20, 3.6.3.53, 3.6.3.8, 3.6.3.32, 3.6.4.12, 3.6.3.48, 3.6.3.40, 3.6.3.9, 3.6.3.23, 3.6.3.22, 3.6.3.54, 3.6.3.1, 3.6.1.8, 3.6.3.29, 3.6.3.17, 3.6.3.50, 3.6.3.39, 3.6.3.19, 3.6.3.4, 3.6.3.35, 3.6.3.16, 3.6.4.4, 3.6.3.37, 3.6.4.8, 3.6.3.31, 3.6.3.6, 3.6.4.5, 3.6.3.52, 3.6.3.2, 3.6.3.14, 3.6.3.51, 3.6.3.25, 3.6.3.38, 3.6.3.33, 3.6.3.43, 3.6.4.10, 3.6.4.13, 3.6.3.3, 3.6.3.10, 3.6.3.24, 3.6.3.44, 3.6.3.15, 3.6.3.5, 3.6.1.3, 3.6.1.15, 3.6.4.2, 3.6.4.3, 3.6.3.42, 3.6.3.11, 3.6.3.28, 3.6.3.30, 3.6.4.1, 3.6.4.11, 3.6.3.47, 3.6.4.6, 3.6.3.36, 3.6.3.21, 3.6.3.12, 3.6.3.18, 3.6.3.26, 3.6.3.27, 3.6.3.7, 3.6.4.9, 3.6.4.7, 3.6.3.46, 3.6.3.41, 3.6.3.49
   ATP + H2O => ADP + H+ + Phosphate  (cytosol)
   Genes: PVX_122960
   Rhea 13066, 13065; KEGG R00086; MetaNetX MNXR96131